Pathway figure: Role of Nrf2 in acute liver injury
Paper: The Role of Nrf2 in Liver Disease: Novel Molecular Mechanisms and Therapeutic Approaches. Dongwei Xu, et al. Front Pharmacol. 2018;9:1428. PMC6331455, F1
Possible Homo sapiens genes, matched automatically to the figure's text: GABPA, NFE2L2, HMOX1, KMT2A, TXN, AKT1, AKT2, AKT3, SETD2, CCND1

Caption: Role of Nrf2 in acute liver injury. The protective effects of Nrf2 in acute liver injury, one is through regulating antioxidant defense-related genes, including sulfiredoxin-1, glutamate-cysteine ligase, and glutathione peroxidase-2, and the other pathway is by promoting its target gene HO-1 and then enhanced autophagy. While its negative regulator-keap1, which by binding to it inhibits Nrf2 activation and Trx1-PI3K/AKT-HIF1-HO-1/CyclinD1 signal pathway and promotes liver injury.
